# coiled-coil domain-containing protein 77
KEGG ortholog K16757
Symbol: CCDC77

Functional classification
- KEGG Orthology (KO) > Brite Hierarchies > Protein families: genetic information processing > Chromosome and associated proteins
- Chromosome and associated proteins > Eukaryotic type > Centrosome formation proteins > Other centrosome associated proteins

Genes in model organisms
- Homo sapiens (human): CCDC77
- Mus musculus (house mouse): Ccdc77
- Rattus norvegicus (rat): Ccdc77
- Danio rerio (zebrafish): ccdc77

References
- Jakobsen L et al. Novel asymmetrically localizing components of human centrosomes identified by complementary proteomics methods. EMBO J 30:1520-35 (2011) doi:10.1038/emboj.2011.63
